kinetochore protein Spc25, fungi type
KEGG ortholog K11558
Symbol: SPC25

Functional classification:
* KEGG Orthology (KO) > Brite Hierarchies > Protein families: genetic information processing > Chromosome and associated proteins
* Chromosome and associated proteins > Eukaryotic type > Centromeric chromatin formation proteins > Kinetochore proteins > NMS complex > NDC80 complex

Genes in model organisms:
* Saccharomyces cerevisiae (budding yeast): SPC25
* Schizosaccharomyces pombe (fission yeast): spc25

References:
* McCleland ML et al. The highly conserved Ndc80 complex is required for kinetochore assembly, chromosome congression, and spindle checkpoint activity. Genes Dev 17:101-14 (2003) PMID:12514103
